Organism: Phocaeicola vulgatus (strain ATCC 8482 / DSM 1447 / JCM 5826 / CCUG 4940 / NBRC 14291 / NCTC 11154) (Bacteroides vulgatus)

Sub-pathway: L-valine from pyruvate
Step 3 of 4: Dihydroxy-acid dehydratase, gene ilvD (BVU_2554), UniProt A6L3E7, EC 4.2.1.9
  (2R)-2,3-dihydroxy-3-methylbutanoate => 3-methyl-2-oxobutanoate + H2O [RHEA:24809]
  (2R,3R)-2,3-dihydroxy-3-methylpentanoate => (S)-3-methyl-2-oxopentanoate + H2O [RHEA:27694]
  Cofactors: [2Fe-2S] cluster, Mg(2+)
  Evidence for the pathway: by sequence model

Pathway: L-valine biosynthesis (amino-acid biosynthesis) in Phocaeicola vulgatus (strain ATCC 8482 / DSM 1447 / JCM 5826 / CCUG 4940 / NBRC 14291 / NCTC 11154) (Bacteroides vulgatus).
